Pathway figure: Schematic diagram represents the ischemic preconditioning pathway in cardiomyocytes
Paper: Roles of the nitric oxide signaling pathway in cardiac ischemic preconditioning against myocardial ischemia-reperfusion injury. Punate Weerateerangkul, et al. Med Sci Monit. 2011;17(2):RA44-RA52. PMC3524696, Figure 1

Caption: The schematic diagram represents the ischemic preconditioning pathway in cardiomyocytes. IPC induces cardiomyocytes to release adenosine, bradykinin and endogenous opioid which occupy their specific G-protein coupled receptors. After that, the signal will pass into the cytosol via the activation of the enzyme series including PI3K, PDKs, Akt and NOS. The latter enzyme produces NO which acts as signaling molecule to activate sGC and resulted in the cGMP formation. Then, cGMP activates PKG which has the separated mechanism on the mitochondria, the direct and indirect mechanism. The direct mechanism of PKG is on the R1 protein on outer mitochondrial membrane which then activates the opening of mitoKATP channel on the inner mitochondrial membrane via the phosphorylation of PKCε1. The indirect mechanism of PKG is the phosphorylation of ERK and GSK3β which then act on mitoKATP channel. However, the mechanism of how GSK3β activates the opening of mitoKATP channel is still unclear. After the mitoKATP channel opening, K+ then enters the mitochondrial matrix and H+ is ejected out of the matrix to balance the positive charge. When H+ level decreases, the electron transport chain is interrupted and leads to the formation of superoxide anion and then H2O2. Finally, H2O2 will act as signaling molecule to activate PKCε2 which then inhibits the opening of mitochondrial permeable transition pore (mPTP). This inhibition of mPTP opening helps to protect mitochondrial damage during I/R injury. (Modified with permission from []).
